# Interleukin-24 (IL24, UniProt Q13007)

Organism: Homo sapiens

## Function
Has antiproliferative properties on melanoma cells and may contribute to terminal cell differentiation.

## Reactions it takes part in
Interleukin-24 + Ciliary neurotrophic factor + pro-epidermal growth factor => Receptor+JAK